Reaction: Coenzyme A + Benzoylsuccinyl-CoA <-> Succinyl-CoA + Benzoyl-CoA (SABIO-RK)